Relations of Homo sapiens LINC01128 in Comparative Toxicogenomics Database, through Pathway Commons
Pathway Commons computed the links between genes from records about chemicals. Many just mean that two genes share a chemical or a treatment in the cited papers.

LINC01128 has its expression controlled by NOG [PMID 27188386].
LINC01128 is affected by aristolochic acid A [PMID 33212167]; cyclosporin A [PMID 27989131]; cylindrospermopsin [PMID 24921660]; dorsomorphin [PMID 27188386]; doxorubicin [PMID 29803840]; mercury dibromide [PMID 26272509, 27188386]; methotrexate [PMID 24449571]; phenylmercury acetate [PMID 26272509, 27188386]; sodium arsenite [PMID 22714537]; trichostatin A [PMID 26272509, 27188386]; valproic acid [PMID 24935251, 26272509, 27188386, 29154799]; vorinostat [PMID 26272509, 27188386].